Pathway figure: Signal transduction in melanoma with regard to the role of the SOX10-MITF pathway
Paper: SOX10-MITF pathway activity in melanoma cells. Karol B Tudrej, et al. Arch Med Sci. 2017 Oct;13(6):1493-1503. PMC5701683, F2
Text mining of the figure suggests these Homo sapiens genes: TYRO3, MIA, NRAS, BRAF, MTOR, CCND1

Caption: Signal transduction in melanoma with regard to the role of the SOX10-MITF pathway. Apart from direct contribution to melanomagenesis, the SOX10-MITF pathway could also act indirectly by mediating between oncogenes and the cell transcription machinery. Furthermore, in an already developed tumor SOX10 is responsible for its survival and decides about its biochemistry, regulates the cell cycle and influences spreading potential
